Pathway: CDP-diacylglycerol biosynthesis
Organism: Staphylococcus epidermidis (strain ATCC 12228 / FDA PCI 1200)

Class: Phospholipid metabolism

Sub-pathway: CDP-diacylglycerol from sn-glycerol 3-phosphate
Step 3 of 3: Phosphatidate cytidylyltransferase, gene cdsA (SE_0937), UniProt Q8CST9, EC 2.7.7.41
  a 1,2-diacyl-sn-glycero-3-phosphate + CTP + H(+) => a CDP-1,2-diacyl-sn-glycerol + diphosphate [RHEA:16229]
  Location: Cell membrane; Multi-pass membrane protein
  Function: Transferase that catalyzes the synthesis of a CDP-diacylglycerol (CDP-DAG), the activated form of a phosphatidate.
  Evidence for the pathway: by similarity
